# Stereocilium membrane
Organism: Homo sapiens
Source: UniProt location, location

Members (7):
1. ADGRV1, CLRN2, MYO1C, PKHD1L1, RIPOR2, USH2A, VEZT